Organism: Shewanella pealeana (strain ATCC 700345 / ANG-SQ1)

Sub-pathway: acetyl-CoA from acetate
Step 1 of 2: Acetate kinase, gene ackA (Spea_1669), UniProt A8H356, EC 2.7.2.1
  acetate + ATP = acetyl phosphate + ADP [RHEA:11352]
  Cofactors: Mg(2+), Mn(2+)
  Location: Cytoplasm
  Evidence for the pathway: by sequence model

Pathway: acetyl-CoA biosynthesis (metabolic intermediate biosynthesis) in Shewanella pealeana (strain ATCC 700345 / ANG-SQ1).
